EC 2.3.1.169: CO-methylating acetyl-CoA synthase

Other names: ACS
Class: Transferases (EC 2.-.-.-) > Acyltransferases (EC 2.3.-.-) > Transferring groups other than amino-acyl groups (EC 2.3.1.-)
Reaction catalysed:
- Co(I)-[corrinoid Fe-S protein] + acetyl-CoA + H(+) = methyl-Co(III)-[corrinoid Fe-S protein] + CO + CoA
Rhea reactions: Co(I)-[corrinoid Fe-S protein] + acetyl-CoA + H(+) = methyl-Co(III)-[corrinoid Fe-S protein] + CO + CoA (RHEA:45212)
Comments:
- Involved, together with EC 1.2.7.4 in the synthesis of acetyl-CoA from CO2 and H2.
Cofactors recorded on its proteins: [Ni-Fe-S] cluster (11), Ni cation (1), [4Fe-4S] cluster (1)
Pathways recorded on its proteins:
- One-carbon metabolism; methanogenesis from acetate (6)

Swiss-Prot proteins (12 in 8 organisms):
- Archaeoglobus fulgidus (strain ATCC 49558 / DSM 4304 / JCM 9628 / NBRC 100126 / VC-16): cdhC (O29868)
- Methanocaldococcus jannaschii (strain ATCC 43067 / DSM 2661 / JAL-1 / JCM 10045 / NBRC 100440) (Methanococcus jannaschii): cdhC1 (Q57616), cdhC2 (Q57620)
- Methanopyrus kandleri (strain AV19 / DSM 6324 / JCM 9639 / NBRC 100938): cdhC (Q8TXF4)
- Methanosarcina acetivorans (strain ATCC 35395 / DSM 2834 / JCM 12185 / C2A): cdhC1 (Q8TRZ6), cdhC2 (Q8TJC4)
- Methanosarcina mazei (strain ATCC BAA-159 / DSM 3647 / Goe1 / Go1 / JCM 11833 / OCM 88) (Methanosarcina frisia): cdhC1 (Q8PZ11), cdhC2 (Q8PV85)
- Methanosarcina thermophila: cdhC1 (P72021), cdhC2 (Q9V2Z4)
- Methanothermobacter thermautotrophicus (strain ATCC 29096 / DSM 1053 / JCM 10044 / NBRC 100330 / Delta H) (Methanobacterium thermoautotrophicum): cdhC (O27745)
- Neomoorella thermoacetica (Clostridium thermoaceticum): P27988
